Candidate Homo sapiens genes, from OCR of the figure and alias matching: FADD, BID, BAX

Caption: Apoptosis signaling in cancer cells. Metformin-induced apoptotic pathway in ovarian cancer cell lines stimulates AMP-activated protein kinase (AMPK)-independent apoptotic pathway. Berberine activates caspase-8 and caspase-3-mediated apoptotic pathway. Mdivi-1 stimulates TRAIL-induced extrinsic pathway.
Paper: Recent Advances in Ovarian Cancer: Therapeutic Strategies, Potential Biomarkers, and Technological Improvements. Salima Akter, et al. Cells. 2022 Feb;11(4):650. PMC8870715, F2
Pathway figure: Recent Advances in Ovarian Cancer: Therapeutic Strategies, Potential Biomarkers, and Technological Improvements
